S-adenosyl-L-methionine biosynthesis in Escherichia coli O9:H4 (strain HS)

Class: Amino-acid biosynthesis

Sub-pathway: S-adenosyl-L-methionine from L-methionine
Step 1 of 1: S-adenosylmethionine synthase, gene metK (EcHS_A3099), UniProt A8A481, EC 2.5.1.6
  L-methionine + ATP + H2O = S-adenosyl-L-methionine + phosphate + diphosphate [RHEA:21080]
  Cofactors: Mg(2+), K(+)
  Location: Cytoplasm
  Function: Catalyzes the formation of S-adenosylmethionine (AdoMet) from methionine and ATP. The overall synthetic reaction is composed of two sequential steps, AdoMet formation and the subsequent tripolyphosphate hydrolysis which occurs prior to release of AdoMet from the enzyme.
  Evidence for the pathway: by sequence model
